# Penicillin-binding protein 1B (mrcB, b0149, UniProt P02919); also called PBP-1b, PBP1b, Murein polymerase, Penicillin-insensitive transglycosylase, Peptidoglycan TGase, Peptidoglycan glycosyltransferase, Penicillin-sensitive transpeptidase, DD-transpeptidase

Organism: Escherichia coli K-12 MG1655
EC: 2.4.99.28, 3.4.16.4
Location: Cell inner membrane; Single-pass type II membrane protein
General function: Involved in catalytic activity
Specific function: Cell wall formation. Synthesis of cross-linked peptidoglycan from the lipid intermediates. The enzyme has a penicillin-insensitive transglycosylase N-terminal domain (formation of linear glycan strands) and a penicillin-sensitive transpeptidase C-terminal domain (cross-linking of the peptide subunits)

## Reactions
Undecaprenyl-diphospho-N-acetylmuramoyl-(N-acetylglucosamine)-L-alanyl-D-glutamyl-meso-2,6-diaminopimeloyl-D-alanyl-D-alanine + [GlcNAc-(1->4)-Mur2Ac(oyl-L-Ala-g-D-Glu-A2pm-D-Ala-D-Ala)]n-diphosphoundecaprenol <=> di-trans,poly-cis-Undecaprenyl diphosphate + [GlcNAc-(1->4)-Mur2Ac(oyl-L-Ala-g-D-Glu-A2pm-D-Ala-D-Ala)]n-diphosphoundecaprenol
2 lipid II(A) => Undecaprenyl diphosphate + Hydrogen ion + a peptidoglycan dimer (meso-diaminopimelate containing)
a peptidoglycan dimer (meso-diaminopimelate containing) => D-Alanine + a peptidoglycan with D,D cross-links (meso-diaminopimelate containing)
Undecaprenyl-diphospho-N-acetylmuramoyl-(N-acetylglucosamine)-L-alanyl-D-glutamyl-meso-2,6-diaminopimeloyl-D-alanyl-D-alanine + two linked disacharide pentapeptide murein units (uncrosslinked, middle of chain) => Hydrogen ion + Undecaprenyl diphosphate + three linked disacharide pentapeptide murein units (uncrosslinked, middle of chain)
two linked disacharide pentapeptide murein units (uncrosslinked, middle of chain) => D-Alanine + two disacharide linked murein units, pentapeptide crosslinked tetrapeptide (A2pm->D-ala) (middle of chain)
three linked disacharide pentapeptide murein units (uncrosslinked, middle of chain) => 2 D-Alanine + three disacharide linked murein units (pentapeptide crosslinked tetrapeptide (A2pm->D-ala) tetrapeptide corsslinked tetrapeptide (A2pm->D-ala)) (middle of chain)
two linked disacharide pentapeptide murein units (uncrosslinked, middle of chain) => D-Alanyl-D-alanine + two disacharide linked murein units, pentapeptide corsslinked tripeptide (A2pm->A2pm) (middle of chain)
(GlcNAc-(1->4)-Mur2Ac(oyl-L-Ala-gamma-D-Glu-L-Lys-D-Ala-D-Ala))(n)-diphosphoundecaprenol + GlcNAc-(1->4)-Mur2Ac(oyl-L-Ala-gamma-D-Glu-L-Lys-D-Ala-D-Ala)-diphosphoundecaprenol => (GlcNAc-(1->4)-Mur2Ac(oyl-L-Ala-gamma-D-Glu-L-Lys-D-Ala-D-Ala))(n+1)-diphosphoundecaprenol + Undecaprenyl diphosphate

## Metabolites
D-Alanine; D-Alanyl-D-alanine; GlcNAc-(1->4)-Mur2Ac(oyl-L-Ala-gamma-D-Glu-L-Lys-D-Ala-D-Ala)-diphosphoundecaprenol; Hydrogen ion; lipid II(A); Undecaprenyl diphosphate; Undecaprenyl-diphospho-N-acetylmuramoyl-(N-acetylglucosamine)-L-alanyl-D-glutaminyl-meso-2,6-diaminopimeloyl-D-alanyl-D-alanine; Undecaprenyl-diphospho-N-acetylmuramoyl-(N-acetylglucosamine)-L-alanyl-D-glutamyl-meso-2,6-diaminopimeloyl-D-alanyl-D-alanine

## Gene Ontology
Component: cell part; cell wall; external encapsulating structure; peptidoglycan-based cell wall
Function: binding; catalytic activity; drug binding; hydrolase activity; penicillin binding; peptidase activity; peptidoglycan glycosyltransferase activity; transferase activity; transferase activity, transferring glycosyl groups; transferase activity, transferring hexosyl groups
Process: aminoglycan metabolic process; carbohydrate metabolic process; cell wall biogenesis; cell wall organization or biogenesis; cellular cell wall organization or biogenesis; cellular component organization or biogenesis; glycosaminoglycan metabolic process; metabolic process; peptidoglycan biosynthetic process; peptidoglycan metabolic process; peptidoglycan-based cell wall biogenesis; polysaccharide metabolic process; primary metabolic process; response to antibiotic; response to chemical stimulus; response to stimulus

## References
PMID 9278503, PMID 3882429, PMID 3330753, PMID 8202364, PMID 9841666, PMID 16738553, PMID 3920658, PMID 9244263, PMID 19458048, PMID 10564478, PMID 10037771, PMID 8645198, PMID 1885547